Transcription factor: TLX3 (T cell leukemia homeobox 3)
Species: Homo sapiens
Database: CollecTRI
Content: signed transcription factor to target gene interactions collected from curated and text-mined resources

Targets with no sign in the literature, counted as activated by default (6):
- FBN1 (fibrillin 1): ExTRI; PMID 16394135
- TNFAIP8 (TNF alpha induced protein 8): ExTRI; PMID 16394135
- NTRK1 (neurotrophic receptor tyrosine kinase 1): ExTRI; PMID 23591430
- INSR (insulin receptor): ExTRI; PMID 16394135
- TH (tyrosine hydroxylase): ExTRI; PMID 23591430
- MAP2K5 (mitogen-activated protein kinase kinase 5): ExTRI; PMID 16394135
